Organism: Shewanella denitrificans (strain OS217 / ATCC BAA-1090 / DSM 15013)

Sub-pathway: S-adenosyl-L-methionine from L-methionine
Step 1 of 1: S-adenosylmethionine synthase, gene metK (Sden_1082), UniProt Q12QA6, EC 2.5.1.6
  L-methionine + ATP + H2O = S-adenosyl-L-methionine + phosphate + diphosphate [RHEA:21080]
  Cofactors: Mg(2+), K(+)
  Location: Cytoplasm
  Function: Catalyzes the formation of S-adenosylmethionine (AdoMet) from methionine and ATP. The overall synthetic reaction is composed of two sequential steps, AdoMet formation and the subsequent tripolyphosphate hydrolysis which occurs prior to release of AdoMet from the enzyme.
  Evidence for the pathway: by sequence model

Pathway: S-adenosyl-L-methionine biosynthesis (amino-acid biosynthesis) in Shewanella denitrificans (strain OS217 / ATCC BAA-1090 / DSM 15013).
